CPK
Solanum tuberosum, iPTMnet

Note: the organism is that of the substrates

Substrates (phosphorylation sites) (1):
- LOC102603596 (respiratory burst oxidase homolog protein B-like): S82 (UniProt); S97 (UniProt); PMID 17400895
